A KEGG ortholog group

[Pathways]
Aminoacyl-tRNA biosynthesis (map00970)

[Diseases]
MELAS syndrome (H01347)

[Functional classification]
KEGG Orthology (KO) > Brite Hierarchies > RNA family > Non-coding RNAs
Non-coding RNAs > Transfer RNA

This ortholog is tRNA Gln.
KEGG ortholog K14223
Symbol: tRNA-Gln

[Genes in model organisms]
Homo sapiens (human): TRQ-CTG7-1, TRQ-CTG4-1, TRQ-TTG3-3, TRQ-CTG1-3, TRQ-TTG2-1, TRQ-CTG3-2, TRQ-TTG3-2, TRQ-CTG1-2, TRQ-CTG6-1, TRQ-CTG4-2, TRQ-CTG2-1, TRQ-CTG1-1, TRQ-CTG1-4, TRQ-TTG3-1, TRQ-CTG5-1, TRQ-TTG4-1, TRQ-CTG3-1, MT-TQ, TRQ-CTG1-5, TRQ-TTG1-1
Mus musculus (house mouse): n-TQctg2, n-TQctg5, n-TQctg7, n-TQctg9, n-TQttg4, n-TQctg4, n-TQctg1, n-TQctg3, n-TQctg6, n-TQttg1, n-TQttg3, n-TQttg5, n-TQttg6, n-TQctg8, n-TQctg10, mt-Tq
Drosophila melanogaster (fruit fly): trnQ
Caenorhabditis elegans (nematode): B0228.t1, C05E7.t1, C05E7.t2, C06E4.20, C06E4.t1, C10G8.9, C10G8.t1, C13B4.5, C13B4.t1, CELE_D1009.7, D1009.t1, F08G5.15, F08G5.21, F08G5.t2, F08G5.t3, F47E1.12, F47E1.13, F47E1.t1, F47E1.t2, F54F7.12, F54F7.13, F54F7.t1, F54F7.t2, H08J11.11, H08J11.13, H08J11.5, H08J11.6, H08J11.7, H08J11.t1, H08J11.t2, H08J11.t3, H08J11.t4, H08J11.t5, H35N09.3, H35N09.4, H35N09.t1, H35N09.t2, K02E11.t1, R04A9.t1, R09E10.15, R09E10.t1, T03E6.13, T03E6.t1, Y49E10.32, Y49E10.t1, Y4C6B.98, Y4C6B.t1
Saccharomyces cerevisiae (budding yeast): YNCB0013W, YNCC0010C, YNCD0009W, YNCD0014C, YNCD0016C, YNCE0008C, YNCE0014W, YNCH0005W, YNCL0009C, CDC65, tQ(UUG)Q
Arabidopsis thaliana (thale cress): AT1G01270, AT1G03570, AT1G21420, AT1G21800, AT1G77040, AT1G77560, AT2G07746, AT2G16240, AT2G21700, AT3G48745, AT3G61825, AT4G00985, AT4G03405, AT4G27875, AT5G22315, AT5G23665, AT5G50805, trnQ, trnQ(TTG)
Escherichia coli K-12 MG1655: glnX, glnV, glnW, glnU
Bacillus subtilis subsp. subtilis 168: trnD-Gln, trnS-Gln, trnSL-Gln1, trnSL-Gln2
Rattus norvegicus (rat): Trnq
Danio rerio (zebrafish): trnaq-cug, trnaq-uug, mt-tq, trnal-cag
Schizosaccharomyces pombe (fission yeast): SPOM_SPCTRNAGLN.05, SPOM_SPCTRNAGLN.06, SPOM_SPBTRNAGLN.01, SPOM_SPBTRNAGLN.02, SPOM_SPBTRNAGLN.03, SPOM_SPBTRNAGLN.04, ScpofMt28
Oryza sativa japonica (Japanese rice): OrsajCt122, trnQ
Mycobacterium tuberculosis H37Rv: glnT, glnU
Pseudomonas aeruginosa PAO1: PA4669.1
Synechocystis sp. PCC 6803: trnQ-UUG

[References]
Yaniv M and Folk WR. The nucleotide sequences of the two glutamine transfer ribonucleic acids from Escherichia coli. J Biol Chem 250:3243-53 (1975) PMID:164464
Zhu HY et al. A mitochondrial mutation A4401G is involved in the pathogenesis of left ventricular hypertrophy in Chinese hypertensives. Eur J Hum Genet 17:172-8 (2009) doi:10.1038/ejhg.2008.151
